beta-Carotene (cpd01420) in ModelSEED biochemistry

formula C40H56, charge 0, mass 536.0; SMILES CC1=C(/C=C/C(C)=C/C=C/C(C)=C/C=C/C=C(C)/C=C/C=C(C)/C=C/C2=C(C)CCCC2(C)C)C(C)(C)CCC1; InChIKey OENHQHLEOONYIE-JLTXGRSLSA-N

Synonyms: 1,1'-[(1E,3E,5E,7E,9E,11E,13E,15E,17E)-3,7,12,16-tetramethyloctadeca-1,3,5,7,9,11,13,15,17-nonaene-1,18-diyl]bis(2,6,6-trimethylcyclohexene); all-trans-beta-Carotene; all-trans-beta-carotene; beta,beta-carotene; beta-Karotin

KEGG C02094; MetaCyc CPD1F-129; ChEBI 17579; BiGG caro

Formed in:
- gamma-Carotene + A <=> H+ + beta-Carotene + AH2 (rxn06498)
- Lycopene => beta-Carotene (rxn11573)
- gamma-Carotene => beta-Carotene (rxn11574, EC 5.5.1.19)
- H+ + gamma-Carotene + AH2 <=> beta-Carotene + A (rxn31246, EC 1.14.-.-)
- beta-Carotene [inside] <=> beta-Carotene [outside] (rxn31999)
- Echinenone + 2 Plastoquinol-9 => H2O + beta-Carotene + 2 Plastoquinone A (rxn44810)
Consumed in:
- O2 + beta-Carotene => 2 Retinal (rxn00025, EC 1.13.11.63, 1.14.99.36)
- O2- + beta-Carotene => Zeaxanthin (rxn02707, EC 1.14.13.-)
- beta-Carotene => Echinenone (rxn03648)
- beta-Carotene + A <=> Lycopene + AH2 (rxn06497)
- beta-Carotene => beta-Cryptoxanthin (rxn07389, EC 1.14.13.-, 1.14.13.129)
- beta-Carotene => 8 H+ + Isorenieratene (rxn07391)
- beta-Carotene => 4 H+ + beta-Isorenieratene (rxn07647)
- beta-Carotene => Strigolactone ABC-rings (rxn15892)
- 2 NADH + 2 O2 + 2 H+ + beta-Carotene => 2 H2O + 2 NAD + Zeaxanthin (rxn16595, EC 1.14.13.129)
- beta-Carotene => 4 H+ + beta,chi-carotene (rxn21001)
- O2 + beta-Carotene => beta-Ionone + beta-apo-10'-carotenal (rxn21095, EC 1.13.11.71, 1.14.99.-)
- 2 NADH + 2 O2 + 2 H+ + beta-Carotene => 2 H2O + 2 NAD + Retinal + 11-cis-Retinal (rxn23621, EC 1.14.13.-)
- O2 + beta-Carotene + Donor-H2 <=> H2O + Acceptor + beta-carotene 15,15' epoxide (rxn23661)
- 2 O2 + beta-Carotene => 2 beta-Ionone + 4,9-dimethyldodeca-2,4,6,8,10-pentaene-1,12-dial (rxn24496, EC 1.14.99.-)
- O2 + beta-Carotene + Donor-H2 <=> H2O + 2 H+ + Echinenone + Acceptor (rxn24669, EC 1.14.99.-)
- 2 H2O + beta-Carotene <=> 4 H+ + 4,4'-dihydro-beta,beta-carotene (rxn24675)
- beta-Carotene => 4 H+ + 3,4,3',4'-tetradehydro-beta,beta-carotene (rxn24677)
- NADH + O2 + H+ + beta-Carotene => H2O + NAD + beta-Cryptoxanthin (rxn28386, EC 1.14.13.129)
- beta-Carotene => Zeaxanthin (rxn30998)
- 2 H2O + beta-Carotene <=> 4 H+ + Zeaxanthin (rxn32018)
- NADPH + O2 + H+ + beta-Carotene => H2O + NADP + beta-Cryptoxanthin (rxn34636)
- O2 + beta-Carotene + Reducedferredoxin <=> H2O + Echinenone + Oxidizedferredoxin (rxn34637)
- beta-Carotene <=> 9-cis-beta-carotene (rxn37739, EC 5.2.1.-, 5.2.1.14)
- O2 + beta-Carotene + Donor-H2 <=> H2O + beta-Cryptoxanthin + Acceptor (rxn38449, EC 1.14.13.129)
- O2 + beta-Carotene + AH2 <=> H2O + A + beta-carotene 15,15' epoxide (rxn39996)
- O2 + 2 H+ + beta-Carotene + 2 Reduced-ferredoxins <=> H2O + beta-Cryptoxanthin + 2 Oxidized-ferredoxins (rxn41219)
- O2 + beta-Carotene => Retinal + 11-cis-Retinal (rxn41484, EC 1.13.11.65)
- 2 O2 + beta-Carotene + 2 Donor-H2 <=> 3 H2O + Echinenone + 2 Acceptor (rxn42234, EC 1.14.99.63)
- O2 + beta-Carotene + Donor-H2 <=> H2O + Acceptor + 4-hydroxy-beta,beta-carotene (rxn43675)
- beta-Carotene + 2 Acceptor <=> beta-Isorenieratene + 2 Donor-H2 (rxn43945)
- 2 H2O + beta-Carotene + 2 Acceptor <=> 4,4'-dihydro-beta,beta-carotene + 2 Donor-H2 (rxn43992)
- beta-Carotene + 2 Acceptor <=> beta,chi-carotene + 2 Donor-H2 (rxn47440)
- 2 NADH + 2 O2 + 2 H+ + beta-Carotene => 2 H2O + 2 NAD + (2R,2'R)-beta-carotene-2,2'-diol (rxn47848)
- 2 O2 + 4 H+ + beta-Carotene + 4 Reduced-ferredoxins <=> 2 H2O + Zeaxanthin + 4 Oxidized-ferredoxins (rxn48309)
- beta-Carotene + 2 Acceptor <=> 3,4,3',4'-tetradehydro-beta,beta-carotene + 2 Donor-H2 (rxn48467)
- O2 + 2 H+ + beta-Carotene + 2 reduced [2Fe-2S]-[ferredoxin] <=> H2O + beta-Cryptoxanthin + 2 oxidized [2Fe-2S]-[ferredoxin] (rxn49948)
- 2 O2 + 4 H+ + beta-Carotene + 4 reduced [2Fe-2S]-[ferredoxin] <=> 2 H2O + Zeaxanthin + 4 oxidized [2Fe-2S]-[ferredoxin] (rxn49950)
- 2 O2 + 4 H+ + beta-Carotene + 2 Donor-H2 <=> 3 H2O + Echinenone + 2 Sulfur-Acceptors (rxn53940)
- O2 + 2 H+ + beta-Carotene + Donor-H2 <=> H2O + Sulfur-Acceptors + 4-hydroxy-beta,beta-carotene (rxn54145)
- NADH + O2 + H+ + beta-Carotene => H2O + NAD + (2S)-hydroxy-all-trans-beta-carotene (rxn60687)